Organism: Homo sapiens
Type: enzyme
Location: Membrane; Single-pass type I membrane protein (Potential)
General function: Involved in protein kinase activity
Specific function: Potential growth factor receptor protein tyrosine kinase
Domains: Pkinase_Tyr (PF07714), WIF (PF02019)

Associated metabolites:
Adenosine triphosphate; ADP

Gene Ontology:
Component: cell part; membrane part; intrinsic to membrane; integral to membrane; integral to plasma membrane
Function: protein binding; protein kinase activity; transmembrane receptor protein tyrosine kinase activity; binding; catalytic activity; wnt-protein binding; protein tyrosine kinase activity; transferase activity; transferase activity, transferring phosphorus-containing groups; kinase activity; nucleoside binding; purine nucleoside binding; adenyl nucleotide binding; adenyl ribonucleotide binding; atp binding
Process: cell surface receptor linked signaling pathway; phosphorylation; protein amino acid phosphorylation; wnt receptor signaling pathway; metabolic process; cellular metabolic process; signaling pathway; phosphorus metabolic process; phosphate metabolic process; signaling

References:
PMID 17344846, PMID 8386829, PMID 8390040, PMID 8726462

Protein: Tyrosine-protein kinase RYK (gene RYK, UniProt P34925, HMDBP01453, locus 3q22)